EC 2.3.3.9: malate synthase (BRENDA) (part 3 of 3)
Reaction: acetyl-CoA + glyoxylate + H2O = (S)-malate + CoA

Protein in Streptomyces arenae: studied in [Hüttener 1997]
Natural substrates and products in Streptomyces arenae: glyoxylate + acetyl-CoA + H2O -> (S)-malate + CoA (enzyme specifically involved in glyoxalate cycle metabolism) [Hüttener 1997]
Substrates and products in Streptomyces arenae: glyoxylate + acetyl-CoA + H2O -> (S)-malate + CoA [Hüttener 1997]
KM in Streptomyces arenae: 1.25 mM for glyoxylate [Hüttener 1997]
Subunits in Streptomyces arenae: dimer (2 * 61360, calculation from nucleotide sequence) [Hüttener 1997]
Molecular weight in Streptomyces arenae: 61360 Da (2 * 61360, calculation from nucleotide sequence) [Hüttener 1997]; 110000 Da (gel filtration) [Hüttener 1997]
pH range in Streptomyces arenae: 7.5-10.5 (pH 7.5: about 55% of maximal activity, pH 10.5: about 25% of maximal activity, enzyme form MSL and MSH) [Hüttener 1997]
pH stability in Streptomyces arenae: 7 (inactive at pH 7.0 and below) [Hüttener 1997]
Thermal stability in Streptomyces arenae: 41 °C (1 h, little effect) [Hüttener 1997]; 44 °C (1 h, complete inactivation) [Hüttener 1997]
Cloning in Streptomyces arenae: expression in Escherichia coli [Hüttener 1997]

Protein in Streptomyces clavuligerus: aceB (Q9ZH77) (NRRL3585) [Loke 2002]
Substrates and products in Streptomyces clavuligerus: glyoxylate + acetyl-CoA + H2O -> (S)-malate + CoA (the optimum concentration of acetyl-CoA 0.0001 mM, the optimum concentration of glyoxylate 0.001 mM) [Loke 2002]
Metals and ions in Streptomyces clavuligerus: Mg2+ (required) [Loke 2002]; Mg2+ (optimal concentration 0.01 mM MgCl2) [Loke 2002]
Inhibitors (-) in Streptomyces clavuligerus: acetyl-CoA (slight reduction of enzyme activity at high concentrations of acety-CoA) [Loke 2002]; glyoxylate (slight reduction of enzyme activity at high concentrations of glyoxylate) [Loke 2002]
KM in Streptomyces clavuligerus: 0.00059 mM for glyoxylate [Loke 2002]
Specific activity in Streptomyces clavuligerus: 0.0012 µmol/min/mg [Loke 2002]
pH range in Streptomyces clavuligerus: 8-10 (significant reduction of specific activity at pH 7.0 and below) [Loke 2002]
Temperature range in Streptomyces clavuligerus: 20-45 °C [Loke 2002]
Cloning in Streptomyces clavuligerus: expression in Escherichia coli [Loke 2002]
Purification in Streptomyces clavuligerus: recombinant enzymes [Loke 2002]

Protein in Geobacillus stearothermophilus: studied in [Chell 1975]
Substrates and products in Geobacillus stearothermophilus: glyoxylate + acetyl-CoA + H2O -> (S)-malate + CoA [Chell 1975]
KM in Geobacillus stearothermophilus: 0.008 mM for acetyl-CoA [Chell 1975]; 0.088 mM for acetyl-CoA [Chell 1975]
kcat in Geobacillus stearothermophilus: 26.7 s-1 for acetyl-CoA [Chell 1975]
Source tissue in Geobacillus stearothermophilus: culture condition:acetate-grown cell [Chell 1975]
Subunits in Geobacillus stearothermophilus: monomer (1 * 58000, SDS-PAGE) [Chell 1975]
Molecular weight in Geobacillus stearothermophilus: 58000 Da (1 * 58000, SDS-PAGE) [Chell 1975]; 62000 Da (gel filtration) [Chell 1975]
pH optimum in Geobacillus stearothermophilus: 8.6 [Chell 1975]
Thermal stability in Geobacillus stearothermophilus: 60 °C (less than 10% loss of activity after 2 h at pH 8) [Chell 1975]

Protein in Pinus taeda: studied in [Mullen 1995]
Natural substrates and products in Pinus taeda: glyoxylate + acetyl-CoA + H2O -> (S)-malate + CoA (enzyme specifically involved in glyoxalate cycle metabolism) [Mullen 1995]
Substrates and products in Pinus taeda: glyoxylate + acetyl-CoA + H2O -> (S)-malate + CoA [Mullen 1995]
Specific activity in Pinus taeda: 308 µmol/min/mg [Mullen 1995]
Localisation in Pinus taeda: glyoxysome [Mullen 1995]
Source tissue in Pinus taeda: seed [Mullen 1995]
Post-translational modification in Pinus taeda: no modification (no glycoprotein) [Mullen 1995]
Subunits in Pinus taeda: x * 62000, SDS-PAGE [Mullen 1995]
Molecular weight in Pinus taeda: 62000 Da (x * 62000, SDS-PAGE) [Mullen 1995]; 520000 Da (gel filtration) [Mullen 1995]

Protein in Cucurbita sp.: studied in [Mori 1988]
Substrates and products in Cucurbita sp.: glyoxylate + acetyl-CoA + H2O -> (S)-malate + CoA [Mori 1988]
Localisation in Cucurbita sp.: glyoxysome (exclusively localized in) [Mori 1988]
Source tissue in Cucurbita sp.: cotyledon [Mori 1988]
Subunits in Cucurbita sp.: dimer (2 * 60000, enzyme exists as dimer and as octamer, SDS-PAGE) [Mori 1988]; octamer (8 * 60000, enzyme exists as dimer and as octamer, SDS-PAGE) [Mori 1988]
Molecular weight in Cucurbita sp.: 60000 Da (2 * 60000, enzyme exists as dimer and as octamer, SDS-PAGE) [Mori 1988]; 60000 Da (8 * 60000, enzyme exists as dimer and as octamer, SDS-PAGE) [Mori 1988]; 120000 Da (sucrose density gradient centrifugation) [Mori 1988]; 480000 Da (sucrose density gradient centrifugation) [Mori 1988]

Protein in Bacillus anthracis: A0A0F7RL08 [Lohman 2008]
Substrates and products in Bacillus anthracis: acetyl-CoA + glyoxylate + H2O -> CoA + (S)-malate [Lohman 2008]
Metals and ions in Bacillus anthracis: Mg2+ [Lohman 2008]
Inhibitors (-) in Bacillus anthracis: pyruvate [Lohman 2008]
Ki in Bacillus anthracis: 0.75 mM for pyruvate [Lohman 2008]
KM in Bacillus anthracis: 0.023 mM for acetyl-CoA [Lohman 2008]; 0.085 mM for glyoxylate [Lohman 2008]
Cloning in Bacillus anthracis: His-tagged version, gene synthesized commercially, expressed in Escherichia coli [Lohman 2008]
Names used in Bacillus anthracis: malate synthase A [Lohman 2008]

Protein in Glycine max: studied in [Henry 1992]
Substrates and products in Glycine max: glyoxylate + acetyl-CoA + H2O -> (S)-malate + CoA [Henry 1992]
Localisation in Glycine max: glyoxysome [Henry 1992]
Source tissue in Glycine max: cotyledon [Henry 1992]; culture condition:acetate-grown cell [Henry 1992]
Subunits in Glycine max: decamer (10 * 62000, SDS-PAGE) [Henry 1992]
Molecular weight in Glycine max: 62000 Da (10 * 62000, SDS-PAGE) [Henry 1992]; 630000 Da (gel filtration) [Henry 1992]

Protein in Neurospora crassa: studied in [Sundaram 1980]
Substrates and products in Neurospora crassa: glyoxylate + acetyl-CoA + H2O -> (S)-malate + CoA [Sundaram 1980]
Subunits in Neurospora crassa: monomer [Sundaram 1980]; enzyme monomeric in procaryotes but multimeric in eucaryotes [Sundaram 1980]
Molecular weight in Neurospora crassa: 62000 Da (gel filtration) [Sundaram 1980]; 160000 Da (gel filtration) [Sundaram 1980]

Protein in Brassica napus: studied in [Hoppe 1995]
Substrates and products in Brassica napus: glyoxylate + acetyl-CoA + H2O -> (S)-malate + CoA [Hoppe 1995]
Localisation in Brassica napus: glyoxysome [Hoppe 1995]
Source tissue in Brassica napus: cotyledon [Hoppe 1995]
Subunits in Brassica napus: x * 63000, SDS-PAGE [Hoppe 1995]
Molecular weight in Brassica napus: 63000 Da (x * 63000, SDS-PAGE) [Hoppe 1995]

Protein in Streptomyces thermovulgaris: Q71JU8 (expression with GST-tag in Escherichia coli) [Goh 2003]
Subunits in Streptomyces thermovulgaris: x * 60900, calculated [Goh 2003]
Molecular weight in Streptomyces thermovulgaris: 60900 Da (x * 60900, calculated) [Goh 2003]
Temperature optimum in Streptomyces thermovulgaris: 55 °C [Goh 2003]
Temperature range in Streptomyces thermovulgaris: 40-60 °C [Goh 2003]
Thermal stability in Streptomyces thermovulgaris: 55 °C (20 min, 80% residual activity, in presence of 0.2 M guanidine HCl, 10 min, 50% residual activity) [Goh 2003]

Protein in Helianthus annuus: sunflower [Mahan 2000]
Natural substrates and products in Helianthus annuus: glyoxylate + acetyl-CoA + H2O -> (S)-malate + CoA (enzyme specifically involved in glyoxalate cycle metabolism) [Mahan 2000]
Substrates and products in Helianthus annuus: glyoxylate + acetyl-CoA + H2O -> (S)-malate + CoA [Mahan 2000]
KM in Helianthus annuus: thermal dependencies of Km, Gossypium hirsutum has a minimum value of 0.0083 mM at 27.5°C and higher values at temperatures above or below, the Km of Helianthus annuus enzyme increases with temperature [Mahan 2000]
Source tissue in Helianthus annuus: seedling [Mahan 2000]

Protein in Parastagonospora nodorum: studied in [Solomon 2004, Dunn 2009]
Expression in Parastagonospora nodorum: down-regulated (decrease in transcription after germination, increase of activity after germination) [Dunn 2009]
Variants in Parastagonospora nodorum: enzyme disruption mutant, in absence of any supplied carbon source, spores are unable to germinate and therefore non-pathogenic. Germination and pathogenicity can be restored by addition of glucose or sucrose. In mutants, lipid mobilization and peroxisomal beta-oxidation is delayed or inhibited [Solomon 2004]
Application in Parastagonospora nodorum: agriculture (enzyme is required for pathogenicity of the fungal phytopathogen) [Solomon 2004]
Names used in Parastagonospora nodorum: malate synthase [Dunn 2009]

Protein in Candida albicans: pathogenic isolates of Candida albicans obtained from HIV/AIDS, diabetic and burn patients [Lattif 2006]; studied in [Dunn 2009]
Natural substrates and products in Candida albicans: glyoxylate cycle enzyme [Lattif 2006]
Expression in Candida albicans: up-regulated (in the presence of macrophages) [Dunn 2009]
Names used in Candida albicans: malate synthase [Dunn 2009]

Protein in Streptomyces coelicolor A3(2): aceB1 (Q9RKU9) (M130) [Loke 2002]; aceB1 (Q9RKU9) (expression in Escherichia coli) [Goh 2001]
Substrates and products in Streptomyces coelicolor A3(2): glyoxylate + acetyl-CoA + H2O -> (S)-malate + CoA (the optimum concentration of acetyl-CoA 0.0001 mM, the optimum concentration of glyoxylate 0.001 mM) [Loke 2002]; acetyl-CoA + glyoxylate + H2O -> (S)-malate + CoA [Goh 2001]

Protein in Oryza sativa: ssp. indica cv Guangluai 4 [Lu 2005]
Natural substrates and products in Oryza sativa: characteristic enzymes of the glyoxylate cycle [Lu 2005]
Substrates and products in Oryza sativa: acetyl-CoA + glyoxylate + H2O -> (S)-malate + CoA [Lu 2005]
Source tissue in Oryza sativa: seedling (the enzyme is consistently active in the seedlings submerged from 12 h to 72 h) [Lu 2005]

Protein in Sinorhizobium meliloti: studied in [Ramirez-Trujillo 2007, Dunn 2009]
Natural substrates and products in Sinorhizobium meliloti: glcB (encoding malate synthase), in the absence of the 240-bp open reading frame SMc00767 is required for acetate metabolism. Malate synthase is not involved in nodulation or nitrogen fixation in the interaction of Sinorhizobium meliloti with alfalfa plants. glcB is dispensable in plant-microbe interactions [Ramirez-Trujillo 2007]
Names used in Sinorhizobium meliloti: glcB [Ramirez-Trujillo 2007]; malate synthase [Dunn 2009]

Protein in Bacillus licheniformis / Vogesella indigofera: studied in [Chell 1978]
Substrates and products in Bacillus licheniformis / Vogesella indigofera: glyoxylate + acetyl-CoA + H2O -> (S)-malate + CoA [Chell 1978]
Molecular weight in Bacillus licheniformis / Vogesella indigofera: 56000 Da (gel filtration) [Chell 1978]

Protein in Petricolaria pholadiformis: studied in [Benvides 1989]
Natural substrates and products in Petricolaria pholadiformis: glyoxylate + acetyl-CoA + H2O -> (S)-malate + CoA (enzyme specifically involved in glyoxalate cycle metabolism) [Benvides 1989]
Substrates and products in Petricolaria pholadiformis: glyoxylate + acetyl-CoA + H2O -> (S)-malate + CoA [Benvides 1989]

Protein in Chlamydomonas reinhardtii: MS1 (Q6X898) (induced by growth on acetate and light) [Nogales 2004]
Subunits in Chlamydomonas reinhardtii: x * 65000, SDS-PAGE and calculated [Nogales 2004]
Molecular weight in Chlamydomonas reinhardtii: 65000 Da (x * 65000, SDS-PAGE and calculated) [Nogales 2004]

Protein in Eremothecium gossypii: studied in [Sugimoto 2009]
Cloning in Eremothecium gossypii: overexpressed in Ashbya gossypii [Sugimoto 2009]
Names used in Eremothecium gossypii: malate synthase [Sugimoto 2009]

Protein in Xanthomonas campestris: studied in [Dunn 2009]
Expression in Xanthomonas campestris: up-regulated (during infection of tomato plants) [Dunn 2009]
Names used in Xanthomonas campestris: malate synthase [Dunn 2009]

Protein in Yersinia enterocolitica / Yersinia pseudotuberculosis: studied in [Dunn 2009]
Expression in Yersinia enterocolitica / Yersinia pseudotuberculosis: up-regulated (during growth on acetate) [Dunn 2009]
Names used in Yersinia enterocolitica / Yersinia pseudotuberculosis: malate synthase [Dunn 2009]

Protein in Haloferax volcanii DSM 3757: studied in [Serrano 1998]
Natural substrates and products in Haloferax volcanii DSM 3757: acetyl-CoA + H2O + glyoxylate -> (S)-malate + CoA (key enzyme of the glyoxylate cycle enzyme) [Serrano 1998]
Substrates and products in Haloferax volcanii DSM 3757: acetyl-CoA + H2O + glyoxylate -> (S)-malate + CoA [Serrano 1998]

Protein in Candida tropicalis pK 233: pK 233 [Okada 1986]
Substrates and products in Candida tropicalis pK 233: glyoxylate + acetyl-CoA + H2O -> (S)-malate + CoA [Okada 1986]

Protein in Caenorhabditis elegans: studied in [Patel 1977]
Substrates and products in Caenorhabditis elegans: glyoxylate + acetyl-CoA + H2O -> (S)-malate + CoA [Patel 1977]

Protein in Euglena longa: studied in [Begin-Heick 1973]
Substrates and products in Euglena longa: glyoxylate + acetyl-CoA + H2O -> (S)-malate + CoA [Begin-Heick 1973]

Protein in Streptomyces clavuligerus NRRL 3585: aceB (Q9ZH77) (NRRL3585) [Loke 2002]
Substrates and products in Streptomyces clavuligerus NRRL 3585: glyoxylate + acetyl-CoA + H2O -> (S)-malate + CoA (the optimum concentration of acetyl-CoA 0.0001 mM, the optimum concentration of glyoxylate 0.001 mM) [Loke 2002]

Protein in Bradyrhizobium japonicum / Rhizobium leguminosarum / Rhodococcus fascians / Yersinia pestis: studied in [Dunn 2009]
Names used in Bradyrhizobium japonicum / Rhizobium leguminosarum / Rhodococcus fascians / Yersinia pestis: malate synthase [Dunn 2009]

Protein in Saccharolobus solfataricus P2: aceB/mas (Q97YI7) [Nunn 2010]
Substrates and products in Saccharolobus solfataricus P2: acetyl-CoA + H2O + glyoxylate -> (S)-malate + CoA [Nunn 2010]

Protein in Mycobacterium tuberculosis H37Rv: glcB (P9WK17) [Quartararo 2011]
Substrates and products in Mycobacterium tuberculosis H37Rv: glyoxylate + acetyl-CoA + H2O -> (S)-malate + CoA [Quartararo 2011]

Protein in Escherichia coli C41: studied in [Kumar 2011]
Substrates and products in Escherichia coli C41: glyoxylate + acetyl-CoA + H2O -> (S)-malate + CoA [Kumar 2011]

Protein in Paracoccidioides sp. ATCC MYA-826: isolate Pb01 [de Oliveira 2013]
Natural substrates and products in Paracoccidioides sp. ATCC MYA-826: acetyl-CoA + H2O + glyoxylate -> (S)-malate + CoA [de Oliveira 2013]

Substrates and products in Euglena gracilis SM-ZK: acetyl-CoA + glyoxylate + H2O -> (S)-malate + CoA [Nakazawa 2005]

Natural substrates and products in Sinorhizobium meliloti Rm5000: glcB (encoding malate synthase), in the absence of the 240-bp open reading frame SMc00767 is required for acetate metabolism. Malate synthase is not involved in nodulation or nitrogen fixation in the interaction of Sinorhizobium meliloti with alfalfa plants. glcB is dispensable in plant-microbe interactions [Ramirez-Trujillo 2007]

Protein in Paracoccidioides brasiliensis Pb01 / ATCC MYA 826: Q5YLB8 [Zambuzzi-Carvalho 2009]

References:
[Chell 1975] Chell, R.M.; Sundaram, T.K. Isolation and characterization of isocitrate lyase and malate synthase from Bacillus stearothermophilus (1975), Biochem. Soc. Trans., 3, 303-306.
[Okada 1986] Okada, H.; Ueda, M.; Tanaka, A. Purification of peroxisomal malate synthase from alkane-grown Candida troppicalis and some properties of the purified enzyme (1986), Arch. Microbiol., 144, 137-141.
[Sundaram 1980] Sundaram, T.K.; Chell, R.M.; Wilkinson, A.E. Monomeric malate synthase from a thermophilic Bacillus (1980), Arch. Biochem. Biophys., 199, 515-525.
[Chell 1978] Chell, R.M.; Sundaram, T.K. Structural basis of the thermostability of monomeric malate synthase from a thermophilic Bacillus (1978), J. Bacteriol., 135, 334-341.
[Patel 1977] Patel, T.R.; McFadden, B.A. Particulate isocitrate lyase and malate synthase in Caenorhabditis elegans (1977), Arch. Biochem. Biophys., 183, 24-30.
[Begin-Heick 1973] Begin-Heick, N. The localization of enzymes of intermediary metabolism in Astia and Euglena (1973), Biochem. J., 134, 607-616.
[Hüttener 1997] Hüttener, S.; Mecke, D.; Fröhlich, K.U. Gene cloning and sequencing, and enzyme purification of the malate synthase of Streptomyces arenae (1997), Gene, 188, 239-246.
[Mullen 1995] Mullen, R.T.; Gifford, D.J. Purification and characterization of the glyoxysomal enzyme malate synthase following seed germination in Pinus taeda (1995), Plant Physiol. Biochem., 33, 639-648.
[Mori 1988] Mori, H.; Yokota, S.; Akazawa, T.; Nishimura, M. Purification and characterization of glyoxysomal enzymes from germination pumpkin cotyledons (1988), Plant Cell Physiol., 29, 449-460.
[Henry 1992] Henry, H.; Escher, C.L.; Widmer, F. Salt-mediated interconversions and purification of malate synthase from germiating soybean cotyledons (Glycine max.) (1992), Plant Sci., 82, 21-27.
[Hoppe 1995] Hoppe, A.; Theimer, R.R. Rapid purification of malate synthase from cotyledon of Brassica napus L. (1995), FEBS Lett., 374, 225-227.
[Benvides 1989] Benvides, J.M.; Tremblay, G.C.; Hammen, C.S. Determination of isocitrate lyase and malate synthase activities in a marine bivalve mollusk by a new methoid of assay (1989), Comp. Biochem. Physiol. B, 94B, 779-782.
[Mahan 2000] Mahan, J.R. Thermal Dependence of Malate Synthase Activity and Its Relationship to the Thermal Dependence of Seedling Emergence (2000), J. Agric. Food Chem., 48, 4544-4549.
[Loke 2002] Loke, P.; Goh, L.L.; Soh, B.S.; Yeow, P.; Sim, T.S. Purification and characterization of recombinant malate synthase enzymes from Streptomyces coelicolor A3(2) and S. clavuligerus NRRL3585 (2002), J. Ind. Microbiol. Biotechnol., 28, 239-243.
[Goh 2001] Goh, L.L.; Loke, P.; Sim, T.S. Replacement of arginine-171 and aspartate-453 in Streptomyces coelicolor malate synthase A by site-directed mutagenesis inactivates the enzyme (2001), Appl. Microbiol. Biotechnol., 57, 363-367.
[Nakazawa 2005] Nakazawa, M.; Minami, T.; Teramura, K.; Kumamoto, S.; Hanato, S.; Takenaka, S.; Ueda, M.; Inui, H.; Nakano, Y.; Miyatake, K. Molecular characterization of a bifunctional glyoxylate cycle enzyme, malate synthase/isocitrate lyase, in Euglena gracilis (2005), Comp. Biochem. Physiol. B, 141, 445-452.
[Goh 2003] Goh, L.L.; Koh, R.; Loke, P.; Sim, T.S. Thermostable malate synthase of Streptomyces thermovulgaris (2003), J. Ind. Microbiol. Biotechnol., 30, 577-581.
[Solomon 2004] Solomon, P.S.; Lee, R.C.; Wilson, T.J.; Oliver, R.P. Pathogenicity of Stagonospora nodorum requires malate synthase (2004), Mol. Microbiol., 53, 1065-1073.
[Nogales 2004] Nogales, J.; Guijo, M.I.; Quesada, A.; Merchan, F. Functional analysis and regulation of the malate synthase from Chlamydomonas reinhardtii (2004), Planta, 219, 325-331.
[Lu 2005] Lu, Y.; Wu, Y.R.; Han, B. Anaerobic induction of isocitrate lyase and malate synthase in submerged rice seedlings indicates the important metabolic role of the glyoxylate cycle (2005), Acta Biochim. Biophys. Sin., 37, 406-414.
[Lattif 2006] Lattif, A.A.; Prasad, R.; Banerjee, U.; Gupta, N.; Mohammad, S.; Baquer, N.Z. The glyoxylate cycle enzyme activities in the pathogenic isolates of Candida albicans obtained from HIV/AIDS, diabetic and burn patients (2006), Mycoses, 49, 85-90.
[Ramirez-Trujillo 2007] Ramirez-Trujillo, J.A.; Encarnacion, S.; Salazar, E.; de los Santos, A.G.; Dunn, M.F.; Emerich, D.W.; Calva, E.; Hernandez-Lucas, I. Functional characterization of the Sinorhizobium meliloti acetate metabolism genes aceA, SMc00767, and glcB (2007), J. Bacteriol., 189, 5875-5884.
[Sugimoto 2009] Sugimoto, T.; Kanamasa, S.; Kato, T.; Park, E.Y. Importance of malate synthase in the glyoxylate cycle of Ashbya gossypii for the efficient production of riboflavin (2009), Appl. Microbiol. Biotechnol., 83, 529-539.
[Zambuzzi-Carvalho 2009] Zambuzzi-Carvalho, P.F.; Cruz, A.H.; Santos-Silva, L.K.; Goes, A.M.; Soares, C.M.; Pereira, M. The malate synthase of Paracoccidioides brasiliensis Pb01 is required in the glyoxylate cycle and in the allantoin degradation pathway (2009), Med. Mycol., 47, 734-744.
[Dunn 2009] Dunn, M.F.; Ramirez-Trujillo, J.A.; Hernandez-Lucas, I. Major roles of isocitrate lyase and malate synthase in bacterial and fungal pathogenesis (2009), Microbiology, 155, 3166-3175.
[Lohman 2008] Lohman, J.R.; Olson, A.C.; Remington, S.J. Atomic resolution structures of Escherichia coli and Bacillus anthracis malate synthase A: comparison with isoform G and implications for structure-based drug discovery (2008), Protein Sci., 17, 1935-1945.
[Nunn 2010] Nunn, C.E.; Johnsen, U.; Schoenheit, P.; Fuhrer, T.; Sauer, U.; Hough, D.W.; Danson, M.J. Metabolism of pentose sugars in the hyperthermophilic archaea Sulfolobus solfataricus and Sulfolobus acidocaldarius (2010), J. Biol. Chem., 285, 33701-33709.
[Quartararo 2011] Quartararo, C.E.; Blanchard, J.S. Kinetic and chemical mechanism of malate synthase from Mycobacterium tuberculosis (2011), Biochemistry, 50, 6879-6887.
[Kumar 2011] Kumar, R.; Bhakuni, V. Comparative analysis of malate synthase G from Mycobacterium tuberculosis and E. coli: role of ionic interaction in modulation of structural and functional properties (2011), Int. J. Biol. Macromol., 49, 917-922.
[Serrano 1998] Serrano, J.A.; Camacho, M.; Bonete, M.J. Operation of glyoxylate cycle in halophilic archaea: presence of malate synthase and isocitrate lyase in Haloferax volcanii (1998), FEBS Lett., 434, 13-16.
[de Oliveira 2013] de Oliveira, K.M.; da Silva Neto, B.R.; Parente, J.A.; da Silva, R.A.; Quintino, G.O.; Voltan, A.R.; Mendes-Giannini, M.J.; de Almeida Soares, C.M.; Pereira, M. Intermolecular interactions of the malate synthase of Paracoccidioides spp (2013), BMC Microbiol., 13, 107.